A KEGG ortholog group

Functional classification
* KEGG Orthology (KO) > Brite Hierarchies > Protein families: genetic information processing > DNA replication proteins
* Enzymes > 5. Isomerases > 5.6  Isomerases altering macromolecular conformation > 5.6.2  Enzymes altering nucleic acid conformation > 5.6.2.1  DNA topoisomerase
* DNA replication proteins > Eukaryotic type > DNA Topoisomerases

This ortholog is DNA topoisomerase I.
KEGG ortholog K03163
Symbol: TOP1
EC: 5.6.2.1

Genes in model organisms
* Homo sapiens (human): TOP1MT, TOP1
* Mus musculus (house mouse): Top1, Top1mt
* Drosophila melanogaster (fruit fly): Top1
* Caenorhabditis elegans (nematode): top-1
* Saccharomyces cerevisiae (budding yeast): TOP1
* Arabidopsis thaliana (thale cress): TOP1ALPHA, TOP1BETA
* Rattus norvegicus (rat): Top1mt, Top1
* Danio rerio (zebrafish): top1b, zgc:173742, top1mt, top1a
* Schizosaccharomyces pombe (fission yeast): top1
* Oryza sativa japonica (Japanese rice): 4344685

Cross-references
* COG: COG3569
* GO: 0003917

References
* Eisenreich A et al. Cdc2-like kinases and DNA topoisomerase I regulate alternative splicing of tissue factor in human endothelial cells. Circ Res 104:589-99 (2009) doi:10.1161/CIRCRESAHA.108.183905
